Organism: Homo sapiens
Location: Cell membrane; Membrane; Multi-pass membrane protein
General function: Involved in anion transport
Specific function: Transporter which plays an important role in sodium-mediated fluid transport in different organs. Prevents severe morphological changes of the cornea caused by increased sodium chloride concentrations in the stroma. In the inner ear, is involved in transport of potassium through the fibrocyte layer to the stria vascularis and is essential for the generation of the endocochlear potential but not for regulation of potassium concentrations in the endolymph. In the kidney, is essential for urinary concentration, mediates a sodium flux into the thin descending limb of Henle loop to allow countercurrent multiplication by osmotic equilibration (By similarity). Involved in borate homeostasis. In the absence of borate, it functions as a Na(+) and OH(-)(H(+)) channel. In the presence of borate functions as an electrogenic Na(+) coupled borate cotransporter.
Domains: HCO3_cotransp (PF00955), PTS_EIIA_2 (PF00359)

Associated metabolites:
Boron

Gene Ontology:
Biological process: phosphoenolpyruvate-dependent sugar phosphotransferase system; fluid transport; cellular cation homeostasis
Cellular component: basolateral plasma membrane; integral to membrane
Component: cell part; integral to membrane; intrinsic to membrane; membrane part; membrane
Function: transmembrane transporter activity; substrate-specific transmembrane transporter activity; ion transmembrane transporter activity; cation transmembrane transporter activity; inorganic anion exchanger activity; anion transmembrane transporter activity; anion:anion antiporter activity; solute:cation symporter activity; cation:sugar symporter activity; sugar:hydrogen symporter activity; transporter activity
Molecular function: inorganic anion exchanger activity; hydrogen ion channel activity; borate transmembrane transporter activity; bicarbonate transmembrane transporter activity; protein dimerization activity; sugar:hydrogen symporter activity; sodium channel activity
Process: phosphoenolpyruvate-dependent sugar phosphotransferase system; anion transport; ion transport; establishment of localization; carbohydrate transport; transport

References:
PMID 14702039, PMID 15489334, PMID 11780052, PMID 11302728, PMID 15525507, PMID 18024964, PMID 16767101, PMID 16825429, PMID 17220209

Protein: Sodium bicarbonate transporter-like protein 11 (gene SLC4A11, UniProt Q8NBS3, HMDBP10747, locus 20p12); also called Bicarbonate transporter-related protein 1, NaBC1, Sodium borate cotransporter 1, Solute carrier family 4 member 11